A compound

Properties:
* Formula: C5H3N5O2
* Exact mass: 165.0287
* Mol weight: 165.11

Reactions:
* S-Adenosyl-L-methionine + this compound <=> S-Adenosyl-L-homocysteine + Reumycin (R12157, EC 2.1.1.349)

The compound described above: 1,6-Didemethyltoxoflavin
KEGG compound C21956

Cross-references:
* PubChem: 376218989
* ChEBI: 141050
* PDB-CCD: AZ8[PDBj]
